Organism: Cupriavidus taiwanensis (strain DSM 17343 / BCRC 17206 / CCUG 44338 / CIP 107171 / LMG 19424 / R1) (Ralstonia taiwanensis (strain LMG 19424))

Member: Bifunctional protein FolD, gene folD (RALTA_A1289), UniProt B3R4L6, EC 1.5.1.5, 3.5.4.9
  (6R)-5,10-methylene-5,6,7,8-tetrahydrofolate + NADP(+) = (6R)-5,10-methenyltetrahydrofolate + NADPH [RHEA:22812]
  (6R)-5,10-methenyltetrahydrofolate + H2O = (6R)-10-formyltetrahydrofolate + H(+) [RHEA:23700]
  Function: Catalyzes the oxidation of 5,10-methylenetetrahydrofolate to 5,10-methenyltetrahydrofolate and then the hydrolysis of 5,10-methenyltetrahydrofolate to 10-formyltetrahydrofolate.
  Evidence for the pathway: by sequence model
Member: Serine hydroxymethyltransferase, gene glyA (RALTA_A2322), UniProt B3R5S0, EC 2.1.2.1
  (6R)-5,10-methylene-5,6,7,8-tetrahydrofolate + glycine + H2O = (6S)-5,6,7,8-tetrahydrofolate + L-serine [RHEA:15481]
  Cofactors: pyridoxal 5'-phosphate
  Location: Cytoplasm
  Evidence for the pathway: by sequence model

Pathway: tetrahydrofolate interconversion (one-carbon metabolism) in Cupriavidus taiwanensis (strain DSM 17343 / BCRC 17206 / CCUG 44338 / CIP 107171 / LMG 19424 / R1) (Ralstonia taiwanensis (strain LMG 19424)).
